Pathway: tRNA-queuosine biosynthesis
Organism: Lachnospira eligens (strain ATCC 27750 / DSM 3376 / VPI C15-48 / C15-B4) (Eubacterium eligens)

Class: tRNA modification

Member: Queuine tRNA-ribosyltransferase, gene tgt (EUBELI_00759), UniProt C4Z563, EC 2.4.2.29
  7-aminomethyl-7-carbaguanine + guanosine(34) in tRNA = 7-aminomethyl-7-carbaguanosine(34) in tRNA + guanine [RHEA:24104]
  Cofactors: Zn(2+)
  Function: Catalyzes the base-exchange of a guanine (G) residue with the queuine precursor 7-aminomethyl-7-deazaguanine (PreQ1) at position 34 (anticodon wobble position) in tRNAs with GU(N) anticodons (tRNA-Asp, -Asn, -His and -Tyr). Catalysis occurs through a double-displacement mechanism. The nucleophile active site attacks the C1' of nucleotide 34 to detach the guanine base from the RNA, forming a covalent enzyme-RNA intermediate. The proton acceptor active site deprotonates the incoming PreQ1, allowing a nucleophilic attack on the C1' of the ribose to form the product. After dissociation, two additional enzymatic reactions on the tRNA convert PreQ1 to queuine (Q), resulting in the hypermodified nucleoside queuosine (7-(((4,5-cis-dihydroxy-2-cyclopenten-1-yl)amino)methyl)-7-deazaguanosine).
  Evidence for the pathway: by sequence model
